Peptidoglycan biosynthesis in Amoebophilus asiaticus (strain 5a2)

Class: Cell wall biogenesis

Member: Phospho-N-acetylmuramoyl-pentapeptide-transferase, gene mraY (Aasi_0256), UniProt B3ER47, EC 2.7.8.13
  UDP-N-acetyl-alpha-D-muramoyl-L-alanyl-gamma-D-glutamyl-meso-2,6-diaminopimeloyl-D-alanyl-D-alanine + di-trans,octa-cis-undecaprenyl phosphate = di-trans,octa-cis-undecaprenyl diphospho-N-acetyl-alpha-D-muramoyl-L-alanyl-D-glutamyl-meso-2,6-diaminopimeloyl-D-alanyl-D-alanine + UMP [RHEA:28386]
  Cofactors: Mg(2+)
  Location: Cell inner membrane; Multi-pass membrane protein
  Function: Catalyzes the initial step of the lipid cycle reactions in the biosynthesis of the cell wall peptidoglycan: transfers peptidoglycan precursor phospho-MurNAc-pentapeptide from UDP-MurNAc-pentapeptide onto the lipid carrier undecaprenyl phosphate, yielding undecaprenyl-pyrophosphoryl-MurNAc-pentapeptide, known as lipid I.
  Evidence for the pathway: by sequence model
Member: UDP-N-acetylenolpyruvoylglucosamine reductase, gene murB (Aasi_1339), UniProt B3ETU4, EC 1.3.1.98
  UDP-N-acetyl-alpha-D-muramate + NADP(+) = UDP-N-acetyl-3-O-(1-carboxyvinyl)-alpha-D-glucosamine + NADPH + H(+) [RHEA:12248]
  Cofactors: FAD
  Location: Cytoplasm
  Evidence for the pathway: by sequence model
Member: UDP-N-acetylglucosamine--N-acetylmuramyl-(pentapeptide) pyrophosphoryl-undecaprenol N-acetylglucosamine transferase, gene murG (Aasi_1104), UniProt B3ET95, EC 2.4.1.227
  di-trans,octa-cis-undecaprenyl diphospho-N-acetyl-alpha-D-muramoyl-L-alanyl-D-glutamyl-meso-2,6-diaminopimeloyl-D-alanyl-D-alanine + UDP-N-acetyl-alpha-D-glucosamine = di-trans,octa-cis-undecaprenyl diphospho-[N-acetyl-alpha-D-glucosaminyl-(1->4)]-N-acetyl-alpha-D-muramoyl-L-alanyl-D-glutamyl-meso-2,6-diaminopimeloyl-D-alanyl-D-alanine + UDP + H(+) [RHEA:31227]
  Location: Cell inner membrane; Peripheral membrane protein; Cytoplasmic side
  Evidence for the pathway: by sequence model
